lymphangiogenesis enabled by grb2b Drer
Organism: Danio rerio
Type: Gene Ontology causal activity model
Gene products: grb2b

Activities:
1. activity of grb2b [mutant phenotype: PMID 33677657]
   is causally upstream of or within lymphangiogenesis [mutant phenotype: PMID 33677657]